7-cyano-7-deazaguanine reductase (NADPH-dependent 7-cyano-7-deazaguanine reductase, queF, UniProt A6V3T3)

Organism: Pseudomonas paraeruginosa PA7
EC: 1.7.1.13
Copies in the complex: 2

Function
Catalyzes the NADPH-dependent reduction of 7-cyano-7-deazaguanine (preQ0) to 7-aminomethyl-7-deazaguanine (preQ1).

Reactions catalysed
7-Cyano-7-carbaguanine + 3 Hydrogen Ion + 2 NADPH => 2 NADP + 7-Aminomethyl-7-carbaguanine
7-Cyano-7-carbaguanine + 3 Hydrogen Ion + 2 NADPH => Queuine + 2 NADP